Pathway figure: Hydrogen peroxide mediates pro-inflammatory cell-to-cell signaling: a new therapeutic target for inflammation?
Paper: Hydrogen peroxide mediates pro-inflammatory cell-to-cell signaling: a new therapeutic target for inflammation?. Dhanushka Gunawardena, et al. Neural Regen Res. 2019 Aug;14(8):1430-1437. PMC6524506, F1
Text mining of the figure suggests these Homo sapiens genes: TLR4, PI3, LOX, IL1B

Caption: Signal pathways involved in LPS, IFN-γ, and CEA-AGE induced proinflammatory mediator expression via hydrogen peroxideAfter binding to their respective receptors, LPS, IFN-γ, and AGEs lead to the activation of NADPH oxidase and subsequent superoxide production and conversion to hydrogen peroxide. ROS activate downstream signaling pathway components including PI3K/Akt and MAPK. Subsequently, MAPK (p38, ERK 1/2, and JNK) activation induces the phosphorylation of NF-κB. Hydrogen peroxide can also travel through the membrane into the extracellular space and activate adjacent cells. LPS: Lipopolysaccharide; IFN-γ: Interferon-gamma; NADPH: nicotinamide adenine dinucleotide phosphate; ROS: reactive oxygen species; PI3K: phosphoinositide-3-kinase; MAPK: mitogen-activated protein kinase; ERK1/2: extracellular-signal-regulated kinase 1/2; NF-κB: nuclear factor kappa B; JNK: c-Jun N-terminal protein kinase; COX-2: cyclooxygenase-2; LOX: lysyl oxidase; iNOS: inducible nitric oxide synthase; SOD: superoxide dismutase; TNF: tumor necrosis factor; IL: interleukin; IκB: inhibitor of NF-κB; CEA-AGE: chicken egg albumin-derived advanced glycation end product; RAGE: receptor for AGEs; IFNGR: interferon-gamma receptor.
